One subsystem of Sco-GEM, a genome-scale metabolic model of Streptomyces coelicolor A3(2): 14 reactions and 10 genes.
The model file names no subsystems; reactions are grouped by the subsystem or pathway that their identifiers have in BiGG, VMH, KEGG or MetaCyc, so a group may be only a fragment of its pathway.

1. alcohol dehydrogenase (glycerol, NADP), EC 1.1.1.2, 1.1.1.21, 1.1.1.372
   D-Glyceraldehyde + H+ + NADPH => Glycerol + NADP+  (cytoplasm)
   Genes: 2SCK31.05 [SCO4945] or SCD95A.04 [SCO4271]

2. diacylglycerol kinase, EC 2.7.1.107
   1,2-Diacyl-sn-glycerol (didodecanoyl, n-C12:0) + ATP => ADP + H+ + 1,2-didodecanoyl-sn-glycerol 3-phosphate  (cytoplasm)
   Genes: G_SCO0667 [SCO0667]

3. dihydroxyacetone kinase, EC 2.7.1.29
   ATP + Dihydroxyacetone => ADP + Dihydroxyacetone phosphate + H+  (cytoplasm)
   Genes: SCF55.04c [SCO0580]

4. D-Glyceraldehyde dehydrogenase, EC 1.2.1.3
   D-Glyceraldehyde + H2O + NAD+ => (R)-Glycerate + 2 H+ + NADH  (cytoplasm)
   Genes: SCO1174 or SCI30A.27c [SCO1706] or SCE9.27c [SCO3420] or SCK13.05c [SCO4913] or SC5H4.03 [SCO5679]

5. alpha-monoglucosyldiacylglycerol synthase;1,2-diacylglycerol 3-alpha-glucosyltransferase, EC 2.4.1.337
   1,2-Diacyl-sn-glycerol (didodecanoyl, n-C12:0) + UDPglucose => 12-DIACYL-3-O-ALPHA-D-GLUCOPYRANOSYL + H+ + UDP  (cytoplasm)
   Genes: G_SCO4554 [SCO4554]

6. Phosphatidate phosphatase (n-C15:0), EC 3.1.3.4
   H2O + 1,2-dipentadecanoyl-sn-glycerol 3-phosphate => 1,2-Diacyl-sn-glycerol (dipentadecanoyl, n-C15:0) + Phosphate  (cytoplasm)

7. Phosphatidate phosphatase (n-C17:0), EC 3.1.3.4
   H2O + 1,2-diheptadecanoyl-sn-glycerol 3-phosphate => 1,2-Diacyl-sn-glycerol (diheptadecanoyl, n-C17:0) + Phosphate  (cytoplasm)

8. Phosphatidate phosphatase (ante-iso-C15:0), EC 3.1.3.4
   H2O + 1,2-diante-isopentadecanoyl-sn-glycerol 3-phosphate => 1,2-Diacyl-sn-glycerol (diante-isopentadecanoyl, ante-iso-C15:0) + Phosphate  (cytoplasm)

9. Phosphatidate phosphatase (ante-iso-C17:0), EC 3.1.3.4
   H2O + 1,2-diante-isoheptadecanoyl-sn-glycerol 3-phosphate => 1,2-Diacyl-sn-glycerol (diante-isoheptadecanoyl, ante-iso-C17:0) + Phosphate  (cytoplasm)

10. Phosphatidate phosphatase (iso-C14:0), EC 3.1.3.4
   H2O + 1,2-diisotetradecanoyl-sn-glycerol 3-phosphate => 1,2-Diacyl-sn-glycerol (diisotetradecanoyl, iso-C14:0) + Phosphate  (cytoplasm)

11. Phosphatidate phosphatase (iso-C15:0), EC 3.1.3.4
   H2O + 1,2-diisopentadecanoyl-sn-glycerol 3-phosphate => 1,2-Diacyl-sn-glycerol (diisopentadecanoyl, iso-C15:0) + Phosphate  (cytoplasm)

12. Phosphatidate phosphatase (iso-C16:0), EC 3.1.3.4
   H2O + 1,2-diisohexadecanoyl-sn-glycerol 3-phosphate => 1,2-Diacyl-sn-glycerol (diisohexadecanoyl, iso-C16:0) + Phosphate  (cytoplasm)

13. Phosphatidate phosphatase (iso-C17:0), EC 3.1.3.4
   H2O + 1,2-diisoheptadecanoyl-sn-glycerol 3-phosphate => 1,2-Diacyl-sn-glycerol (diisoheptadecanoyl, iso-C17:0) + Phosphate  (cytoplasm)

14. Phosphatidate phosphatase (iso-C18:0), EC 3.1.3.4
   H2O + 1,2-diisooctadecanoyl-sn-glycerol 3-phosphate => 1,2-Diacyl-sn-glycerol (diisooctadecanoyl, iso-C18:0) + Phosphate  (cytoplasm)

Subsystem: Glycerolipid metabolism